EC 2.6.1.103: (S)-3,5-dihydroxyphenylglycine transaminase

Class: Transferases (EC 2.-.-.-) > Transferring nitrogenous groups (EC 2.6.-.-) > Transaminases (EC 2.6.1.-)
Reaction catalysed:
- (S)-3,5-dihydroxyphenylglycine + 2-oxoglutarate = 2-(3,5-dihydroxyphenyl)-2-oxoacetate + L-glutamate
Rhea reactions: (S)-3,5-dihydroxyphenylglycine + 2-oxoglutarate = 2-(3,5-dihydroxyphenyl)-2-oxoacetate + L-glutamate (RHEA:38347)
Comments:
- The enzyme from the bacterium Amycolatopsis orientalis catalyzes the reaction in the reverse direction as part of the biosynthesis of the (S)-3,5-dihydroxyphenylglycine constituent of the glycopeptide antibiotic chloroeremomycin.
Cofactors recorded on its proteins: pyridoxal 5'-phosphate (1)
Pathways recorded on its proteins:
- Antibiotic biosynthesis; vancomycin biosynthesis (1)

Swiss-Prot proteins (1 in 1 organisms):
- Amycolatopsis orientalis (Nocardia orientalis): hpgT (O52815)
